An enzyme

Name of this enzyme: Deleted entry
EC 3.1.2.9
Class: Hydrolases > Acting on ester bonds > Thioester hydrolases

Comment
  Deleted entry: S-acetoacetylhydrolipoate hydrolase

History
  EC 3.1.2.9 created 1961, deleted 1964
